Target: ANKRD13D
Organism: Homo sapiens
Identifier: Q6ZTN6
Protein name: Ankyrin repeat domain-containing protein 13D

Regulation collected from pathway and interaction resources:
- MYC (Myc proto-oncogene protein) inhibits ANKRD13D [SPIKE; PMID 17093053]
- FOXP3 (Forkhead box protein P3) regulates transcription of ANKRD13D [HTRIdb; PMID 20554955]
- Binding partners, no direction known: ENTREP1 [HINT, IntAct; PMID 33961781, 34927784]; UBQLN4 [HPRD, SPIKE; PMID 16713569, 17145710]

Intercellular roles and location: intracellular, plasma membrane